FBXO27: pathway-derived functional interactions
Reactome functional interaction network. Organism: Homo sapiens.

- FBXO27 acts on [catalysis, same complex, shared input] UBE2A.
- FBXO27 acts on and is acted on by [catalysis, same complex, shared input] CCDC22, COMMD1, CUL1, DCUN1D3, RBX1, RPS27A, SKP1, UBA52, UBB, UBC.
- FBXO27 acts on and is acted on by [catalysis, shared input] BTRC, CCNF, DTX3L, FBXL12, FBXL13, FBXL14, FBXL15, FBXL16, FBXL18, FBXL19, FBXL20, FBXL21P, FBXL22, FBXL3, FBXL4, FBXL5, FBXL7, FBXL8, FBXO10, FBXO11, FBXO15, FBXO17, FBXO2, FBXO21, FBXO22, FBXO30, FBXO31, FBXO32, FBXO4, FBXO40, FBXO41, FBXO44, FBXO6, FBXO7, FBXO9, FBXW10, FBXW11, FBXW12, FBXW2, FBXW4, FBXW5, FBXW7, FBXW8, FBXW9, HECTD2, HERC5, HERC6, HUWE1, LMO7, LONRF1, MIB2, MYLIP, NEDD4L, RBBP6, RBCK1, RLIM, RNF114, RNF115, RNF144B, RNF19A, RNF19B, RNF213, RNF217, SIAH1, SIAH2, SKP2, SMURF2, SPSB1, TRIM21, TRIM36, TRIM69, TRIP12, UBR2, UNKL, WSB1, ZNRF1, ZNRF2.
- FBXO27 is acted on by [catalysis, inhibition, same complex, shared input] DCUN1D1, NEDD8, UBE2M.
- FBXO27 is acted on by [catalysis] COPS2, COPS3, COPS4, COPS5, COPS6, COPS7A, COPS7B, COPS8, GPS1.
- FBXO27 is functionally linked, without direction, to [same complex, shared input] CAND1.